# Katanin complex, KATNAL1-KATNBL1 variant
Type: complex
Organism: Homo sapiens
Identifier: SIGNOR-C725
Members: KATNAL1, KATNBL1

Targets:
1. Katanin complex, KATNAL1-KATNBL1 variant (complex) down-regulates Microtubule_polimerization (phenotype) (indirect). PMID 29752405